EC 1.14.14.80: long-chain fatty acid omega-monooxygenase

Reaction catalysed:
- an omega-methyl-long-chain fatty acid + reduced [NADPH--hemoprotein reductase] + O2 = an omega-hydroxy-long-chain fatty acid + oxidized [NADPH--hemoprotein reductase] + H2O + H(+)
Other names: CYP4A; CYP52M1; CYP704B1; CYP86A
Comments:
- A cytochrome P450 (heme thiolate) enzyme.
- The plant enzyme CYP704B1, which is involved in the synthesis of sporopollenin, a complex polymer found at the outer layer of spores and pollen, acts on palmitate (18:0), stearate (18:0) and oleate (18:1).
- The plant enzyme CYP86A1 also acts on laurate (12:0).
- The enzyme from the yeast Starmerella bombicola (CYP52M1) acts on C16 to C20 saturated and unsaturated fatty acids and can also hydroxylate the (omega-1) position.
- The mammalian enzyme CYP4A acts on laurate (12:0), myristate (14:0), palmitate (16:0), oleate (18:1), and arachidonate (20:4).
- Formerly EC 1.14.13.205.
Class: Oxidoreductases (EC 1.-.-.-) > Acting on paired donors, with incorporation or reduction of molecular oxygen. The oxygen incorporated need not be derived from O2 (EC 1.14.-.-) > With reduced flavin or flavoprotein as one donor, and incorporation of one atom of oxygen (EC 1.14.14.-)
Rhea reactions: hexadecanoate + reduced [NADPH--hemoprotein reductase] + O2 = 16-hydroxyhexadecanoate + oxidized [NADPH--hemoprotein reductase] + H2O + H(+) (RHEA:40199); (9Z)-octadecenoate + reduced [NADPH--hemoprotein reductase] + O2 = 18-hydroxy-(9Z)-octadecenoate + oxidized [NADPH--hemoprotein reductase] + H2O + H(+) (RHEA:41728); octadecanoate + reduced [NADPH--hemoprotein reductase] + O2 = 18-hydroxyoctadecanoate + oxidized [NADPH--hemoprotein reductase] + H2O + H(+) (RHEA:46356); an omega-methyl-long-chain fatty acid + reduced [NADPH--hemoprotein reductase] + O2 = an omega-hydroxy-long-chain fatty acid + oxidized [NADPH--hemoprotein reductase] + H2O + H(+) (RHEA:56748)
Cofactors recorded on its proteins: heme (24)
Pathways recorded on its proteins:
- Lipid metabolism; fatty acid metabolism (6)
- Lipid metabolism; arachidonate metabolism (3)
- Lipid metabolism; oxylipin biosynthesis (2)
- Cofactor degradation; phylloquinone degradation (1)
- Xenobiotic degradation (1)

Swiss-Prot proteins (25 in 9 organisms):
- Arabidopsis thaliana (Mouse-ear cress): CYP704B1 (Q9C788), CYP86A1 (P48422)
- Bos taurus (Bovine): CYP2U1 (Q0IIF9)
- Homo sapiens (Human): CYP2U1 (Q7Z449), CYP4A11 (Q02928), CYP4A22 (Q5TCH4), CYP4F11 (Q9HBI6), CYP4V2 (Q6ZWL3)
- Mus musculus (Mouse): Cyp2u1 (Q9CX98), Cyp4a10 (O88833), Cyp4v2 (Q9DBW0)
- Oryctolagus cuniculus (Rabbit): CYP4A5 (P14579), CYP4A6 (P14580), CYP4A7 (P14581)
- Pongo abelii (Sumatran orangutan) (Pongo pygmaeus abelii): CYP4V2 (Q5RCN6)
- Rattus norvegicus (Rat): Cyp2u1 (Q4V8D1), Cyp4a2 (P20816), Cyp4a10 (P08516), Cyp4a14 (P20817), Cyp4v2 (A2RRT9)
- Starmerella bombicola (Yeast) (Candida bombicola): cyp52E3 (B8QHP3), cyp52M1 (B8QHP1), cyp52N1 (B8QHP5)
- Sus scrofa (Pig): CYP4A24 (Q8SPK1), CYP4A25 (Q8SPK0)
